Organism: Streptomyces avermitilis MA-4680
Source: RegPrecise 3
Regulator type: RNA regulatory element
Size: 9 genes in 4 operons
Method: comparative genomics reconstruction; positions are relative to the first gene's start codon

Regulated operons:
- thiB-thiP-thiQ. Element: CATATTCCGACAGGG... at -187 (score 51.4). Genes: thiB (SAV_2620): Thiamin ABC transporter, substrate-binding component; thiP (SAV_2619): Thiamin ABC transporter, transmembrane component; thiQ (SAV_2618): Thiamin ABC transporter, ATPase component.
- thiO-thiS-thiG. Element: GTAAAGCACTCGCGG... at -112 (score 54.3). Genes: thiO (SAV_6095): Glycine oxidase ThiO (EC 1.4.3.19); thiS (SAV_6094): Sulfur carrier protein ThiS; thiG (SAV_6093): Thiazole biosynthesis protein ThiG.
- thiC. Element: CCTTTGCACACGCGG... at -150 (score 39.9). Genes: thiC (SAV_4265): Thiamin biosynthesis protein ThiC.
- cytX-thiD. Element: CGTACCGGACACGGG... at -87 (score 65.9). Genes: cytX (SAV_7206): Predicted hydroxymethylpyrimidine transporter CytX; thiD (SAV_7205): Phosphomethylpyrimidine kinase (EC 2.7.4.7).

Regulon: TPP regulon
Biological process: Thiamine biosynthesis
Effector: Thiamine pyrophosphate
Regulator family: RF00059
Regulog: TPP - Streptomycetaceae
